EC 1.3.5.1: succinate dehydrogenase (BRENDA) (part 5 of 12)

Silkin, Y.; Oyedotun, K.S.; Lemire, B.D. The role of Sdh4p Tyr-89 in ubiquinone reduction by the Saccharomyces cerevisiae succinate dehydrogenase (2006), Biochim. Biophys. Acta, 1767, 143-150.
Organisms: Saccharomyces cerevisiae
Substrates and products: succinate + ubiquinone -> fumarate + ubiquinol (two electrons from succinate are transferred one at a time through a flavin cofactor and a chain of iron-sulfur clusters to reduce ubiquinone to an ubisemiquinone intermediate and to ubiquinol, role of Tyr-89 in the protonation of ubiquinone)
Metals and ions: Fe-S cluster (two electrons from succinate are transferred one at a time through a flavin cofactor and a chain of iron-sulfur clusters to reduce ubiquinone to an ubisemiquinone intermediate and to ubiquinol)
Localisation: membrane (bound)

Sun, F.; Huo, X.; Zhai, Y.; Wang, A.; Xu, J.; Su, D.; Bartlam, M.; Rao, Z. Crystal structure of mitochondrial respiratory membrane protein complex II (2005), Cell, 121, 1043-1057.
Organisms: Sus scrofa
Inhibitors (-): 3-nitropropionate; 4,4,4-trifluoro-1-(thiophen-2-yl)butane-1,3-dione
Source tissue: heart
Subunits: complex II is comprised of two hydrophilic proteins, flavoprotein (Fp) and iron-sulfur protein (Ip), and two transmembrane proteins (CybL and CybS), as well as prosthetic groups required for electron transfer from succinate to ubiquinone
Crystal structure: hanging drop method, crystal structure of complex II from porcine heart at 2.4 A resolution and its complex structure with inhibitors 3-nitropropionate and 2-thenoyltrifluoroacetone at 3.5 A resolution

Lashin, O.M.; Szweda, P.A.; Szweda, L.I.; Romani, A.M. Decreased complex II respiration and HNE-modified SDH subunit in diabetic heart (2006), Free Radic. Biol. Med., 40, 886-896.
Organisms: Rattus norvegicus
Localisation: mitochondrion
Source tissue: heart (decreased complex II activity in diabetic hearts compared to control)

Oruambo, I.F. Tissue and subcellular concentrations of total hydrocarbons, and level of hepatic succinic, dehydrogenase activity after treatment of guinea-pigs with Bonny light crude oil (2006), Global J. Environ. Sci., 5, 15-17.
Organisms: Cavia porcellus
Localisation: mitochondrion
Source tissue: liver (after treatment with Bonny Light Crude Oil the specific activity of succinic dehydrogenase increases markedly at 5.0 ml/kg body weight Bonny Light Crude Oil over untreated controls)

Pettenuzzo, L.F.; Ferreira, G.d.a.C.; Schmidt, A.L.; Dutra-Filho, C.S.; Wyse, A.T.; Wajner, M. Differential inhibitory effects of methylmalonic acid on respiratory chain complex activities in rat tissues (2006), Int. J. Dev. Neurosci., 24, 45-52.
Organisms: Rattus norvegicus
Inhibitors (-): 15-20% inhibition of complex II activity in striatum and hippocampus by methylmalonic acid at low concentrations of sucinate in the medium, but not in the peripheral tissue. the inhibitory property only occurs after exposing brain homogenates for at least 10 min with the acid, suggesting that this inhibition is mediated by indirect mechanisms
Source tissue: corpus striatum (15-20% inhibition of complex II activity in striatum and hippocampus by methylmalonic acid at low concentrations of sucinate in the medium, but not in the peripheral tissue. the inhibitory property only occurs after exposing brain homogenates for at least 10 min with the acid, suggesting that this inhibition is mediated by indirect mechanisms); hippocampus (15-20% inhibition of complex II activity in striatum and hippocampus by methylmalonic acid at low concentrations of sucinate in the medium, but not in the peripheral tissue. the inhibitory property only occurs after exposing brain homogenates for at least 10 min with the acid, suggesting that this inhibition is mediated by indirect mechanisms)
Names used: complex II

Butler, J.E.; Glaven, R.H.; Esteve-Nunez, A.; Nunez, C.; Shelobolina, E.S.; Bond, D.R.; Lovley, D.R. Genetic characterization of a single bifunctional enzyme for fumarate reduction and succinate oxidation in Geobacter sulfurreducens and engineering of fumarate reduction in GEobacter metallireducens (2006), J. Bacteriol., 188, 450-455.
Organisms: Geobacter metallireducens, Geobacter sulfurreducens
Natural substrates and products: fumarate + reduced acceptor <=> succinate + acceptor (FrdCAB functions in vivo as both the fumarate reductase and the succinate dehydrogenase, with an apparent energetic cost when catalyzing succinate oxidation) [Geobacter sulfurreducens]
Substrates and products: fumarate + reduced benzyl viologen -> succinate + benzyl viologen [Geobacter metallireducens, Geobacter sulfurreducens]; succinate + 2,6-dichlorophenolindophenol -> fumarate + reduced 2,6-dichlorophenolindophenol [Geobacter metallireducens, Geobacter sulfurreducens]
Names used: FRdCAB [Geobacter metallireducens, Geobacter sulfurreducens]

Anderson, R.F.; Hille, R.; Shinde, S.S.; Cecchini, G. Electron transfer within complex II. Succinate:ubiquinone oxidoreductase of Escherichia coli (2005), J. Biol. Chem., 280, 33331-33337.
Organisms: Escherichia coli
Cofactors: heme (direct role of the heme of succinate-ubiquinone oxidoreductase in transfer of electrons from the iron-sulfur cluster to the quinone); iron-sulfur centre (direct role of the heme of succinate-ubiquinone oxidoreductase in transfer of electrons from the iron-sulfur cluster to the quinone)
Metals and ions: Fe (Fe-S center. Direct role of the heme of succinate-ubiquinone oxidoreductase in transfer of electrons from the iron-sulfur cluster to the quinone)
Names used: succinate:ubiquinone oxidoreductase

Maklashina, E.; Iverson, T.M.; Sher, Y.; Kotlyar, V.; Andrell, J.; Mirza, O.; Hudson, J.M.; Armstrong, F.A.; Rothery, R.A.; Weiner, J.H.; Cecchini, G. Fumarate reductase and succinate oxidase activity of Escherichia coli complex II homologs are perturbed differently by mutation of the flavin binding domain (2006), J. Biol. Chem., 281, 11357-11365.
Organisms: Escherichia coli
Protein: frdA (P00363)
Substrates and products: fumarate + menaquinol <=> succinate + menaquinone; succinate + menaquinone <=> fumarate + menaquinol
Inhibitors (-): malonate; oxaloacetate
Ki: 0.00006 mM for oxaloacetate (mutant E49A, pH 7.0, 30°C); 0.0001 mM for oxaloacetate (mutant E49A, pH 7.0, 30°C); 0.0003 mM for oxaloacetate (wild-type, pH 7.0, 30°C); 0.005 mM for malonate (mutant E49A, pH 7.0, 30°C); 0.01 mM for malonate (mutant E49A, pH 7.0, 30°C); 0.025 mM for malonate (wild-type, pH 7.0, 30°C)
KM: 0.02 mM for fumarate (wild-type, pH 7.0, 30°C); 0.03 mM for fumarate (mutant E49A, pH 7.0, 30°C); 0.11 mM for succinate (mutant E49A, pH 7.0, 30°C); 0.22 mM for succinate (mutant E49A, pH 7.0, 30°C); 0.55 mM for succinate (wild-type, pH 7.0, 30°C)
kcat: 1 s-1 for fumarate (mutant E49A, pH 7.0, 30°C); 2.4 s-1 for succinate (mutant E49A, pH 7.0, 30°C); 4 s-1 for succinate (mutant E49A, pH 7.0, 30°C); 30 s-1 for succinate (wild-type, pH 7.0, 30°C); 32 s-1 for fumarate (mutant E49A, pH 7.0, 30°C); 250 s-1 for fumarate (wild-type, pH 7.0, 30°C)
kcat/KM: 11 mM-1 s-1 for succinate (mutant E49A, pH 7.0, 30°C); 36 mM-1 s-1 for succinate (mutant E49A, pH 7.0, 30°C); 54 mM-1 s-1 for succinate (wild-type, pH 7.0, 30°C); 97 mM-1 s-1 for fumarate (mutant E49A, pH 7.0, 30°C); 232 mM-1 s-1 for fumarate (wild-type, pH 7.0, 30°C)
Variants: E49A (decrease in catalytic efficiency of both fumarate reduction and succinate oxidation); E49Q (decrease in catalytic efficiency of both fumarate reduction and succinate oxidation); investigation on the role of the amino acid side chain in enzymes with Glu/Gln/Ala substitutions at fumarate reductase FrdA Glu49 and succinate dehydrogenase SdhA, EC 1.5.3.1, Gln50. The mutant enzymes with Ala substitutions in either Frd or Sdh remain functionally similar to their wild type counterparts. There are, however, dramatic changes in the catalytic properties when Glu and Gln are exchanged for each other in Frd and Sdh. Both enzymes are more efficient succinate oxidases when Gln is in the target position and a better fumarate reductase when Glu is present. Structural and catalytic analyses of the FrdA E49Q and SdhA Q50E mutants suggest that coulombic effects and the electronic state of the FAD are critical in dictating the preferred directionality of the succinate/fumarate interconversions
Crystal structure: hanging drop vapor diffusion method, x-ray structure of mutant E49Q

Maklashina, E.; Hellwig, P.; Rothery, R.A.; Kotlyar, V.; Sher, Y.; Weiner, J.H.; Cecchini, G. Differences in protonation of ubiquinone and menaquinone in fumarate reductase from Escherichia coli (2006), J. Biol. Chem., 281, 26655-26664.
Organisms: Escherichia coli
Substrates and products: fumarate + menaquinol <=> succinate + menaquinone; enzyme operates with both natural quinones, ubiquinone and menaquinone, at a single quinone binding site. Residue Lys228 in subunit FrdB provides a strong hydrogen bond to menaquinone and is essential for reactions with both quinone types. There is similar hydrogen bonding of the C1 carbonyl of both MQ and UQ, whereas there is different hydrogen bonding for their C4 carbonyls; succinate + menaquinone <=> fumarate + menaquinol; succinate + ubiquinone <=> fumarate + ubiquinol
Inhibitors (-): 2-n-heptyl-4-hydroxyquinoline-N-oxide
Ki: 0.00003 mM for 2-n-heptyl-4-hydroxyquinoline-N-oxide (mutant E29L, pH 7.9, 30°C); 0.00005 mM for 2-n-heptyl-4-hydroxyquinoline-N-oxide (wild-type, pH 7.0, 30°C); 0.00006 mM for 2-n-heptyl-4-hydroxyquinoline-N-oxide (mutant E29L, pH 7.9, 30°C); 0.0002 mM for 2-n-heptyl-4-hydroxyquinoline-N-oxide (wild-type, pH 7.0, 30°C)
KM: 0.0018 mM for menaquinone (mutant E29L, pH 7.0, 30°C); 0.004 mM for menaquinone (wild-type, pH 7.0, 30°C); 0.01 mM for ubiquinone (mutant E29F, pH 7.9, 30°C); 0.027 mM for ubiquinone (mutant E29L, pH 7.9, 30°C); 0.07 mM for ubiquinone (wild-type, pH 7.9, 30°C)
kcat: 0.1 s-1 for succinate (mutant K228R, cosubstrate ubiquinone, pH 7.9, 30°C); 0.3 s-1 for succinate (mutant E49L, cosubstrate menaquinone, pH 7.9, 30°C); 0.3 s-1 for succinate (mutant K228L, cosubstrate ubiquinone, pH 7.9, 30°C); 0.3 s-1 for fumarate (mutant K228R, cosubstrate menaquinone, pH 7.0, 30°C); 0.4 s-1 for succinate (mutant E49F, cosubstrate menaquinone, pH 7.9, 30°C); 2.3 s-1 for fumarate (mutant E49F, cosubstrate menaquinone, pH 7.0, 30°C); 5 s-1 for fumarate (mutant E49L, cosubstrate menaquinone, pH 7.0, 30°C); 15 s-1 for succinate (wild-type, cosubstrate menaquinone, pH 7.9, 30°C); 20.4 s-1 for succinate (mutant E49F, cosubstrate ubiquinone, pH 7.9, 30°C); 23 s-1 for succinate (mutant E49L, cosubstrate ubiquinone, pH 7.9, 30°C); 24 s-1 for succinate (wild-type, cosubstrate ubiquinone, pH 7.9, 30°C); 230 s-1 for fumarate (wild-type, cosubstrate menaquinone, pH 7.0, 30°C)
Variants: E29F (mutation in subunit FrdC, dramatic decrease in enzymatic reactions with menaqunione, the succinate-ubiquinone reductase reaction remains unaffected. Elimination of the negative charge in E29 mutant enzymes results in significantly increased stabilization of both ubiquinone and menaquinone semiquinones); E29F (mutation in subunit FrdC, dramatic decrease in enzymatic reactions with menaqunione. Elimination of the negative charge in E29 mutant enzymes results in significantly increased stabilization of both ubiquinone and menaquinone semiquinones); E29L (mutation in subunit FrdC, dramatic decrease in enzymatic reactions with menaqunione, the succinate-ubiquinone reductase reaction remains unaffected. Elimination of the negative charge in E29 mutant enzymes results in significantly increased stabilization of both ubiquinone and menaquinone semiquinones); E29L (mutation in subunit FrdC, dramatic decrease in enzymatic reactions with menaqunione. Elimination of the negative charge in E29 mutant enzymes results in significantly increased stabilization of both ubiquinone and menaquinone semiquinones); K228L (mutation in subunit FrdB. Residue K228 provides a strong hydrogen bond to menaquinone and is essential for reactions with both menaquinone and ubiquinone); K228L (mutation in subunit FrdB. Residue K228 provides a strong hydrogen bond to menaquinone and is essential for reactions with both ubiquinone and menaquinone); K228R (mutation in subunit FrdB. Residue K228 provides a strong hydrogen bond to menaquinone and is essential for reactions with both menaquinone and ubiquinone); K228R (mutation in subunit FrdB. Residue K228 provides a strong hydrogen bond to menaquinone and is essential for reactions with both ubiquinone and menaquinone)
Names used: quinol-fumarate reductase

Cheng, V.W.; Ma, E.; Zhao, Z.; Rothery, R.A.; Weiner, J.H. The iron-sulfur clusters in Escherichia coli succinate dehydrogenase direct electron flow (2006), J. Biol. Chem., 281, 27662-27668.
Organisms: Escherichia coli
Natural substrates and products: succinate + ubiquinone -> fumarate + ubiquinol
Cofactors: FAD (ubiquinone reduction by an electron transfer relay comprising a flavin adenine dinucleotide cofactor, three iron-sulfur clusters, and possibly a heme b556. At the heart of the electron transport chain is a [4Fe-4S] cluster with a low midpoint potential that acts as an energy barrier against electron transfer); heme b556 (ubiquinone reduction by an electron transfer relay comprising a flavin adenine dinucleotide cofactor, three iron-sulfur clusters, and possibly a heme b556. At the heart of the electron transport chain is a [4Fe-4S] cluster with a low midpoint potential that acts as an energy barrier against electron transfer); iron-sulfur centre (ubiquinone reduction by an electron transfer relay comprising a flavin adenine dinucleotide cofactor, three iron-sulfur clusters, and possibly a heme b556. At the heart of the electron transport chain is a [4Fe-4S] cluster with a low midpoint potential that acts as an energy barrier against electron transfer)
Variants: I150E (mutation lowers the midpoint potential of the [4Fe-4S] cluster); I150H (mutation lowers the midpoint potential of the [4Fe-4S] cluster); L220S (mutation does not alter the redox behavior of the [4Fe-4S] cluster but instead lowers the midpoint potential of the [3Fe-4S] cluster)

Tran, Q.M.; Rothery, R.A.; Maklashina, E.; Cecchini, G.; Weiner, J.H. The quinone binding site in Escherichia coli succinate dehydrogenase is required for electron transfer to the heme b (2006), J. Biol. Chem., 281, 32310-32317.
Organisms: Escherichia coli
Cofactors: heme b the quinone binding site of succinate dehydrogenase is required for electron transfer to the heme b

Horsefield, R.; Yankovskaya, V.; Sexton, G.; Whittingham, W.; Shiomi, K.; Omura, S.; Byrne, B.; Cecchini, G.; Iwata, S. Structural and computational analysis of the quinone-binding site of complex II (succinate-ubiquinone oxidoreductase): a mechanism of electron transfer and proton conduction during ubiquinone reduction (2006), J. Biol. Chem., 281, 7309-7316.
Organisms: Escherichia coli
Natural substrates and products: succinate + ubiquinone -> fumarate + ubiquinol (succinate dehydrogenase is a functional member of the Krebs cycle and the aerobic respiratory chain and couples the oxidation of succinate to fumarate with the reduction of quinone to quinol)
Inhibitors (-): atpenin 5A
Crystal structure: hanging-drop vapour-diffusion method, the enzyme is cocrystallized with the ubiquinone binding-site inhibitor Atpenin A5 (AA5) to confirm the binding position of the inhibitor and reveal additional structural details of the Q-site
Names used: complex II; succinate-ubiquinone oxidoreductase

Sreenivasa, V.; Aravindhan, V.; Murthy, P.S. Effects of malathion on biochemical and physiological parameters in Glossogobius giuris (ham) (2006), J. Ind. Pollut. Contr., 22, 121-126.
Organisms: Glossogobius giuris
Source tissue: cardiac muscle succinate dehydrogenase activity is suppressed in the muscle tissue after exposure to pesticides
Organism: Glossogobius giuris

Nehru, B.; Bhalla, P.; Garg, A. Evidence for centrophenoxine as a protective drug in aluminium induced behavioral and biochemical alteration in rat brain (2006), Mol. Cell. Biochem., 290, 33-42.
Organisms: Rattus norvegicus
Protein: Sprague Dawley
Source tissue: brain; cerebellum (significant decrease in activity following aluminium exposure. Post-treatment with centrophenoxine restores the altered enzyme activity); cerebrum (significant decrease in activity following aluminium exposure. Post-treatment with centrophenoxine restores the altered enzyme activity)

Goel, A.; Dani, V.; Dhawan, D.K. Chlorpyrifos-induced alterations in the activities of carbohydrate metabolizing enzymes in rat liver: the role of zinc (2006), Toxicol. Lett., 163, 235-241.
Organisms: Rattus norvegicus
Source tissue: liver chlorpyrifos intoxication causes significant inhibition in the level of succinate dehydrogenase

Moll, R.; Schäfer, G. Purification and characterisation of an archaebacterial succinate dehydrogenase complex from the plasma membrane of the thermoacidophile Sulfolobus acidocaldarius. (1991), Eur. J. Biochem., 201, 593-600.
Organisms: Sulfolobus acidocaldarius, Sulfolobus acidocaldarius DSM 639
Protein: sdhA (P77943), sdhB (P77944), sdhC (P77945), dshD (P77946) (P77943: subunit sdhA (flavoprotein subunit), P77944: subunit sdhB, P77945: subunit sdhC, P77946: subunit sdhD) [Sulfolobus acidocaldarius, Sulfolobus acidocaldarius DSM 639]
Natural substrates and products: succinate + caldariellaquinone -> fumarate + caldariellaquinol [Sulfolobus acidocaldarius, Sulfolobus acidocaldarius DSM 639]
Substrates and products: succinate + caldariellaquinone -> fumarate + caldariellaquinol (caldariellaquinone, the physiologically acting electron mediator in Sulfolobus membranes is slowly reduced as compared to water-soluble dyes) [Sulfolobus acidocaldarius, Sulfolobus acidocaldarius DSM 639]; succinate + ferrocyanide -> fumarate + ferricyanide [Sulfolobus acidocaldarius, Sulfolobus acidocaldarius DSM 639]; succinate + oxidized 2,6-dichlorophenolindophenol -> fumarate + reduced 2,6-dichlorophenolindophenol [Sulfolobus acidocaldarius, Sulfolobus acidocaldarius DSM 639]; succinate + oxidized N,N,N',N'-tetramethyl-4-phenylenediamine -> fumarate + reduced N,N,N',N'-tetramethyl-4-phenylenediamine [Sulfolobus acidocaldarius, Sulfolobus acidocaldarius DSM 639]; succinate + oxidized phenazine methosulfate -> fumarate + reduced phenazine methosulfate [Sulfolobus acidocaldarius]
Cofactors: flavin (the enzyme complex contains non-extractable flavin. The purified complex contains 4.6 nmol/mg acid non-extractable flavin) [Sulfolobus acidocaldarius]
Metals and ions: Iron (the enzyme complex contains 102.4 nmol/mg iron) [Sulfolobus acidocaldarius]
Inhibitors (-): malonate [Sulfolobus acidocaldarius]; oxaloacetate [Sulfolobus acidocaldarius]; tetrachlorobenzoquinone (strong inhibition of succinate-phenazine methosulfate-(1,4-dichloroindophenol) oxidoreductase) [Sulfolobus acidocaldarius]
KM: 0.0654 mM for oxidized 2,6-dichlorophenolindophenol (pH 6.5, 55°C) [Sulfolobus acidocaldarius]; 0.0991 mM for oxidized N,N,N',N'-tetramethyl-4-phenylenediamine (pH 6.5, 55°C) [Sulfolobus acidocaldarius]; 0.18 mM for caldariellaquinone (pH 6.5, 55°C) [Sulfolobus acidocaldarius]; 0.295 mM for oxidized phenazine methosulfate (pH 6.5, 55°C) [Sulfolobus acidocaldarius]; 1.14 mM for ferrocyanide (pH 6.5, 55°C) [Sulfolobus acidocaldarius]; 1.42 mM for succinate (pH 6.5, 55°C) [Sulfolobus acidocaldarius]
Specific activity: 7.5 µmol/min/mg (pH 6.5, 55°C) [Sulfolobus acidocaldarius]
Localisation: plasma membrane [Sulfolobus acidocaldarius]
Subunits: tetramer (x * 66000 (subunit a) + x * 31000 (subunit b) + x * 28000 (subunit c) + x * 12800 (subunit d), the four subunits are present in an equimolar stoichiometry, SDS-PAGE) [Sulfolobus acidocaldarius]
Molecular weight: 12800 Da (x * 66000 (subunit a) + x * 31000 (subunit b) + x * 28000 (subunit c) + x * 12800 (subunit d), the four subunits are present in an equimolar stoichiometry, SDS-PAGE) [Sulfolobus acidocaldarius]; 28000 Da (x * 66000 (subunit a) + x * 31000 (subunit b) + x * 28000 (subunit c) + x * 12800 (subunit d), the four subunits are present in an equimolar stoichiometry, SDS-PAGE) [Sulfolobus acidocaldarius]; 31000 Da (x * 66000 (subunit a) + x * 31000 (subunit b) + x * 28000 (subunit c) + x * 12800 (subunit d), the four subunits are present in an equimolar stoichiometry, SDS-PAGE) [Sulfolobus acidocaldarius]; 66000 Da (x * 66000 (subunit a) + x * 31000 (subunit b) + x * 28000 (subunit c) + x * 12800 (subunit d), the four subunits are present in an equimolar stoichiometry, SDS-PAGE) [Sulfolobus acidocaldarius]; 141000 Da (gel filtration) [Sulfolobus acidocaldarius]
pH optimum: 6.5 [Sulfolobus acidocaldarius]
pH range: 5.5-7.5 (pH 5.5: about 40% of maximal activity, pH 7.5: about 55% of maximal activity) [Sulfolobus acidocaldarius]
Temperature optimum: 81 °C [Sulfolobus acidocaldarius]
Temperature range: 60-87 °C (60°C: about 40% of maximal activity, 87°C: about 55% of maximal activity) [Sulfolobus acidocaldarius]
Thermal stability: 55 °C (1 h, stable) [Sulfolobus acidocaldarius]

Iwasaki, T.; Wakagi, T.; Oshima, T. Resolution of the aerobic respiratory system of the thermoacidophilic archaeon, Sulfolobus sp. strain 7. III. The archaeal novel respiratory complex II (succinate:caldariellaquinone oxidoreductase complex) inherently lacks heme group. (1995), J. Biol. Chem., 270, 30902-30908.
Organisms: Sulfolobus sp., Sulfolobus sp. 7
Natural substrates and products: succinate + caldariellaquinone -> fumarate + caldariellaquinol [Sulfolobus sp., Sulfolobus sp. 7]
Substrates and products: succinate + oxidized 2,6-dichlorophenolindophenol -> fumarate + reduced 2,6-dichlorophenolindophenol [Sulfolobus sp., Sulfolobus sp. 7]; succinate + ubiquinone-1 -> fumarate + ubiquinol-1 [Sulfolobus sp., Sulfolobus sp. 7]
Metals and ions: Fe-S cluster (at least three distinct types of FeS cluster, at center S-1 a [2Fe-2S]2+,1+ cluster, at center S-2 a [4Fe-4S]2+,1+ cluster, and at center S-3 a [3Fe4S]1+,0 cluster) [Sulfolobus sp.]
Activators (+): flavin (the 66000 Da subunit is the flavoprotein subunit containing a covalently bound flavin) [Sulfolobus sp.]
KM: 0.02 mM for ubiquinone-1 (pH 6.8, 50°C) [Sulfolobus sp.]; 0.06 mM for caldariellaquinone (pH 6.8, 50°C) [Sulfolobus sp.]; 0.089 mM for oxidized 2,6-dichlorophenolindophenol (pH 6.8, 50°C) [Sulfolobus sp.]; 0.28 mM for succinate (pH 6.8, 50°C) [Sulfolobus sp.]
Subunits: x * 66000 + x * 37000 + x * 33000 + x * 12000, presence of very strong protein protein interactions among the 66000 Da, the 37000 Da and the 12000 Da subunit, and of weaker interactions between the 33000 Da subunit and the rest of the subunits, SDS-PAGE [Sulfolobus sp.]
Molecular weight: 12000 Da (x * 66000 + x * 37000 + x * 33000 + x * 12000, presence of very strong protein protein interactions among the 66000 Da, the 37000 Da and the 12000 Da subunit, and of weaker interactions between the 33000 Da subunit and the rest of the subunits, SDS-PAGE) [Sulfolobus sp.]; 33000 Da (x * 66000 + x * 37000 + x * 33000 + x * 12000, presence of very strong protein protein interactions among the 66000 Da, the 37000 Da and the 12000 Da subunit, and of weaker interactions between the 33000 Da subunit and the rest of the subunits, SDS-PAGE) [Sulfolobus sp.]; 37000 Da (x * 66000 + x * 37000 + x * 33000 + x * 12000, presence of very strong protein protein interactions among the 66000 Da, the 37000 Da and the 12000 Da subunit, and of weaker interactions between the 33000 Da subunit and the rest of the subunits, SDS-PAGE) [Sulfolobus sp.]; 66000 Da (x * 66000 + x * 37000 + x * 33000 + x * 12000, presence of very strong protein protein interactions among the 66000 Da, the 37000 Da and the 12000 Da subunit, and of weaker interactions between the 33000 Da subunit and the rest of the subunits, SDS-PAGE) [Sulfolobus sp.]
Temperature optimum: 50 °C (assay at) [Sulfolobus sp.]
Names used: succinate:quinone oxidoreductase [Sulfolobus sp.]

Ni, Y.; Zbuk, K.M.; Sadler, T.; Patocs, A.; Lobo, G.; Edelman, E.; Platzer, P.; Orloff, M.S.; Waite, K.A.; Eng, C. Germline mutations and variants in the succinate dehydrogenase genes in Cowden and Cowden-like syndromes (2008), Am. J. Hum. Genet., 83, 261-268.
Organisms: Homo sapiens
Protein: genes SDHC, SDHD, and SDHB
Natural substrates and products: the Cowden or Cowden-like syndromes are caused by PTEN mutations of the SDH-D gene, encoding the subunit D, the syndromes are associated with breast, thyroid and endometrial neoplasias, overview
Variants: A3G (naturally occurring germline mutation of gene SDHB, phenotype, overview); G12S (naturally occurring germline mutation of gene SDHD, phenotype, overview); H145N (naturally occurring germline mutation of gene SDHD, phenotype, overview); H50R (naturally occurring germline mutation of gene SDHD, phenotype, overview); germline mutations and variants in the succinate dehydrogenase gene SDHD, encoding the subunit D, in Cowden and Cowden-like syndromes, overview, mutations of the SDH genes can cause diverse pathologies, overview; S163P (naturally occurring germline mutation of gene SDHB, phenotype, overview)
Cloning: genes SDHC, SDHD, and SDHB, DNA and amino acid sequence determination and analysis, expression analysis in healthy individuals and in patients with Cowden and Cowden-like syndromes, the latter show PTEN mutations, overview
Application: diagnostics (succinate dehydrogenase subunits may be candidate susceptibility genes for some phosphatase and tensin homolog (PTEN, tumor suppressor) mutation-negative individuals with Cowden syndrome-like cancers. To address this hypothesis, germline succinate dehydrogenase subunits SDHB-D mutation analysis in 375 PTEN mutation-negative Cowden syndrome /Cowden syndrome -like individuals is performed, followed by functional analysis of identified SDH mutations/variants. Germline SDH mutations/variants occur in a subset of PTEN mutation-negative Cowden syndrome /Cowden syndrome -like individuals and are associated with increased frequencies of breast, thyroid, and renal cancers beyond those conferred by germline PTEN mutations. SDH testing should be considered for germline PTEN mutation-negative Cowden syndrome /Cowden syndrome -like -like individuals, especially in the setting of breast, thyroid, and/or renal cancers)
Names used: SDH; succinate dehydrogenase

Cheng, V.W.; Johnson, A.; Rothery, R.A.; Weiner, J.H. Alternative sites for proton entry from the cytoplasm to the quinone binding site in Escherichia coli succinate dehydrogenase (2008), Biochemistry, 47, 9107-9116.
Organisms: Escherichia coli
Natural substrates and products: succinate + ubiquinone -> fumarate + ubiquinol
Substrates and products: fumarate + reduced plumbagin -> succinate + oxidized plumbagin; succinate + 2-(4,5-dimethyl-2-thiazolyl)-3,5-diphenyl-2H-tetrazolium bromide -> ? (i.e. MTT, in presence of phenazine methosulfate, i.e. PMS); succinate + ubiquinone -> fumarate + ubiquinol (the enzyme does not generate a proton motive force during catalysis and are electroneutral, thus, the quinone reduction reaction must consume cytoplasmic protons which are released stoichiometrically during succinate oxidation. Residues SdhBG227, SdhCD95, and SdhCE101 are located at or near the entrance of a water channel that functions as a proton wire connecting the cytoplasm to the quinone binding site in vivo, while an alternative proton pathway exists in vitro only, overview)
Cofactors: flavin (quantitative determination of content in wild-type and mutant enzymes); heme (a single heme b moiety is incorporated into the membrane anchor and only the QP-site is functional); Plumbagin (a quinone analogue); quinone (with a periplasmically oriented quinone binding site of the enzyme)
Metals and ions: Fe2+ (heme cofactor and [3Fe-4S] cluster, midpoint potentials of wild-type and mutant enzymes, overview)
KM: midpoint potentials of [3Fe-4S] cluster and heme b, kinetics and kinetic isotope effects of recombinant wild-type and mutant enzymes at different pH in both reaction directions, overview; 0.06 mM for ubiquinone (pH 8.0, 25°C, recombinant subunit SDHD mutant Q78L); 0.07 mM for ubiquinone (pH 8.0, 25°C, recombinant subunit SDHC mutant D95L); 0.09 mM for ubiquinone (pH 8.0, 25°C, recombinant subunit SDHB mutant G227L); 0.09 mM for ubiquinone (pH 8.0, 25°C, recombinant subunit SDHC mutant E101L); 0.1 mM for ubiquinone (pH 8.0, 25°C, recombinant subunit SDHC mutant E101D); 0.11 mM for reduced plumbagin (pH 8.0, 25°C, recombinant subunit SDHC mutant E101L); 0.11 mM for reduced plumbagin (pH 8.0, 25°C, recombinant subunit SDHD mutant Q78L); 0.124 mM for reduced plumbagin (pH 7.0, 25°C, recombinant subunit SDHB/C mutant G227L/D95L); 0.128 mM for reduced plumbagin (pH 7.0, 25°C, recombinant subunit SDHB/C mutant G227L/D95E); 0.13 mM for reduced plumbagin (pH 8.0, 25°C, recombinant subunit SDHB mutant G227L); 0.13 mM for ubiquinone (pH 8.0, 25°C, recombinant subunit SDHC mutant D95E); 0.14 mM for reduced plumbagin (pH 8.0, 25°C, recombinant subunit SDHC mutant E101D); 0.15 mM for ubiquinone (pH 8.0, 25°C, recombinant wild-type enzyme); 0.16 mM for ubiquinone (pH 7.0, 25°C, recombinant subunit SDHB/C mutant G227L/D95L); 0.16 mM for reduced plumbagin (pH 8.0, 25°C, recombinant subunit SDHC mutant D95L); 0.17 mM for reduced plumbagin (pH 8.0, 25°C, recombinant wild-type enzyme); 0.19 mM for reduced plumbagin (pH 8.0, 25°C, recombinant subunit SDHC mutant D95E); 0.2 mM for ubiquinone (pH 7.0, 25°C, recombinant subunit SDHB/C mutant G227L/D95E)
kcat: 7.7 s-1 for reduced plumbagin (pH 8.0, 25°C, recombinant subunit SDHC mutant E101L); 8.6 s-1 for reduced plumbagin (pH 8.0, 25°C, recombinant subunit SDHC mutant D95L); 9.1 s-1 for reduced plumbagin (pH 8.0, 25°C, recombinant subunit SDHB mutant G227L); 9.3 s-1 for reduced plumbagin (pH 8.0, 25°C, recombinant subunit SDHD mutant Q78L); 9.4 s-1 for 2-(4,5-dimethyl-2-thiazolyl)-3,5-diphenyl-2H-tetrazolium bromide (pH 7.0, 25°C, recombinant subunit SDHB/C mutant G227L/D95L); 10.4 s-1 for reduced plumbagin (pH 8.0, 25°C, recombinant subunit SDHC mutant E101D); 11.6 s-1 for ubiquinone (pH 8.0, 25°C, recombinant subunit SDHB mutant G227L); 12.6 s-1 for 2-(4,5-dimethyl-2-thiazolyl)-3,5-diphenyl-2H-tetrazolium bromide (pH 8.0, 25°C, recombinant subunit SDHC mutant E101L); 12.7 s-1 for reduced plumbagin (pH 8.0, 25°C, recombinant subunit SDHC mutant D95E); 15.6 s-1 for ubiquinone (pH 8.0, 25°C, recombinant subunit SDHC mutant E101L); 15.9 s-1 for reduced plumbagin (pH 8.0, 25°C, recombinant wild-type enzyme); 15.9 s-1 for 2-(4,5-dimethyl-2-thiazolyl)-3,5-diphenyl-2H-tetrazolium bromide (pH 8.0, 25°C, recombinant subunit SDHB mutant G227L); 16.2 s-1 for ubiquinone (pH 8.0, 25°C, recombinant subunit SDHC mutant D95L); 17.4 s-1 for 2-(4,5-dimethyl-2-thiazolyl)-3,5-diphenyl-2H-tetrazolium bromide (pH 8.0, 25°C, recombinant subunit SDHC mutant D95L); 17.4 s-1 for ubiquinone (pH 8.0, 25°C, recombinant subunit SDHD mutant Q78L); 18 s-1 for 2-(4,5-dimethyl-2-thiazolyl)-3,5-diphenyl-2H-tetrazolium bromide (pH 8.0, 25°C, recombinant subunit SDHC mutant E101D); 18.6 s-1 for ubiquinone (pH 7.0, 25°C, recombinant subunit SDHB/C mutant G227L/D95E); 19.9 s-1 for 2-(4,5-dimethyl-2-thiazolyl)-3,5-diphenyl-2H-tetrazolium bromide (pH 7.0, 25°C, recombinant subunit SDHB/C mutant G227L/D95E); 20.8 s-1 for 2-(4,5-dimethyl-2-thiazolyl)-3,5-diphenyl-2H-tetrazolium bromide (pH 8.0, 25°C, recombinant subunit SDHD mutant Q78L); 20.9 s-1 for 2-(4,5-dimethyl-2-thiazolyl)-3,5-diphenyl-2H-tetrazolium bromide (pH 8.0, 25°C, recombinant wild-type enzyme); 20.9 s-1 for ubiquinone (pH 8.0, 25°C, recombinant subunit SDHC mutant E101D); 21.5 s-1 for reduced plumbagin (pH 7.0, 25°C, recombinant subunit SDHB/C mutant G227L/D95L); 22.3 s-1 for ubiquinone (pH 8.0, 25°C, recombinant subunit SDHC mutant D95E); 23 s-1 for reduced plumbagin (pH 7.0, 25°C, recombinant subunit SDHB/C mutant G227L/D95E); 24.8 s-1 for ubiquinone (pH 7.0, 25°C, recombinant subunit SDHB/C mutant G227L/D95L); 29.6 s-1 for 2-(4,5-dimethyl-2-thiazolyl)-3,5-diphenyl-2H-tetrazolium bromide (pH 8.0, 25°C, recombinant subunit SDHC mutant D95E); 37.9 s-1 for ubiquinone (pH 8.0, 25°C, recombinant wild-type enzyme)
Specific activity: catalytic efficiencies of recombinant wild-type and mutant enzymes at different pH in both reaction directions, overview
Localisation: membrane
Source tissue: aerobic growth on succinate and anaerobic growth on glycerol-fumarate
Variants: D95E (site-directed mutagenesis of subunit C, the mutant shows reduced activity and a shifted pH-optimum compared to the wild-type enzyme); D95L (site-directed mutagenesis of subunit C, the mutant shows a shifted pH-optimum but similar activity compared to the wild-type enzyme); E101D (site-directed mutagenesis of subunit C, the mutant shows reduced activity and a shifted pH-optimum compared to the wild-type enzyme); E101L (site-directed mutagenesis of subunit C, the mutant shows reduced activity and a shifted pH-optimum compared to the wild-type enzyme); G227L (site-directed mutagenesis of subunit B, the mutant shows reduced activity and a shifted pH-optimum compared to the wild-type enzyme); G227L/D95E (site-directed mutagenesis of subunits B and C, respectively, the mutant shows a shifted pH optimum compared to the wild-type enzyme and is inactive above pH 7.0); G227L/D95L (site-directed mutagenesis of subunits B and C, respectively, the mutant shows a shifted pH optimum compared to the wild-type enzyme and is inactive above pH 7.0); Q78L (site-directed mutagenesis of subunit D, the mutant shows reduced activity and a shifted pH-optimum compared to the wild-type enzyme)
pH optimum: 8
Temperature optimum: 25 °C (assay at)
Cloning: expression of wild-type and mutant enzymes in strain DW35
Purification: recombinant wild-type and mutant enzymes partially from strain DW35 by membrane preparation
Names used: SDH belongs to the highly conserved complex II family of enzymes that reduce ubiquinone; SDH